Pathway: protoheme biosynthesis
Organism: Lactococcus lactis subsp. lactis (strain IL1403) (Streptococcus lactis)

Class: Porphyrin-containing compound metabolism

Member: Coproporphyrin III ferrochelatase, gene cpfC (LL1567), UniProt Q9CFB4, EC 4.99.1.9
  coproporphyrin III + Fe(2+) => Fe-coproporphyrin III + 2 H(+) [RHEA:49572]
  Location: Cytoplasm
  Function: Involved in coproporphyrin-dependent heme b biosynthesis. Catalyzes the insertion of ferrous iron into coproporphyrin III to form Fe-coproporphyrin III.
  Evidence for the pathway: by sequence model
